MNXR166413: (+)-menthofuran synthase

Reaction: reduced [NADPH--hemoprotein reductase] + (R)-pulegone + O2 = oxidized [NADPH--hemoprotein reductase] + (R)-menthofuran + 2 H2O
Not balanced or not checked.
Compounds:
- reduced [NADPH--hemoprotein reductase] (MNXM1090405; rheaG:11964)
- (R)-pulegone (MNXM727904; chebi:35596), C10H16O, charge 0, SMILES CC(C)=C1CC[C@@H](C)CC1=O
- O2 (MNXM735438; chebi:15379), O2, charge 0, SMILES O=O
- oxidized [NADPH--hemoprotein reductase] (MNXM1090406; rheaG:11965)
- (R)-menthofuran (MNXM733721; chebi:6750), C10H14O, charge 0, SMILES CC1=COC2=C1CC[C@@H](C)C2
- H2O (WATER; mnx:WATER), H2O, charge 0, SMILES [H]O[H]
EC numbers: 1.14.14.143 ((+)-menthofuran synthase)

The same reaction in each source database:
- Rhea 25658: (R)-pulegone + reduced [NADPH--hemoprotein reductase] + O2 = (R)-menthofuran + oxidized [NADPH--hemoprotein reductase] + 2 H2O + H(+)
